Organism: Homo sapiens
Source: HTRIdb
Content: experimentally verified transcription factor binding to human genes, grouped by technique and paper

Chromatin Immunoprecipitation, PMID 17682059 (1):
- HIF1AN (hypoxia inducible factor 1 subunit alpha inhibitor)

Chromatin Immunoprecipitation, PMID 19015243 (3):
ECT2, KIF23, RACGAP1

Transcription factor: CUX1 (cut like homeobox 1)
